One subsystem of iCstr1197FB23 (BioModels MODEL2304270003), a genome-scale metabolic model of Corynebacterium striatum: 2 reactions and 4 genes.

reaction | equation | compartment | EC | gene rule | PMID
Acetolactate synthase | H+ + 2 Pyruvate => (S)-2-Acetolactate + CO2 | default | 2.2.1.6 | I6J27_12730 or (I6J27_10370 and I6J27_10375) | -
Acetolactate decarboxylase | (S)-2-Acetolactate + H+ => R Acetoin + CO2 | default | 4.1.1.5 | I6J27_13170 | -

Subsystem: C5-Branched dibasic acid metabolism